Targeting Growth Factor and Cytokine Pathways to Treat Idiopathic Pulmonary Fibrosis
Targeting Growth Factor and Cytokine Pathways to Treat Idiopathic Pulmonary Fibrosis. Hongbo Ma, et al. Front Pharmacol. 2022;13:918771. PMC9204157, F4

Crosstalk between RTK/non-RTK and other signaling pathways. PDGFR activates NF-κB signaling through the PI3K/Akt pathway. Integrins participate in EMT of epithelial cells through SFK/β-catenin-mediated signaling. TGF-β/Smad signaling interacts with the CTGF, Src, Fyn, and Notch pathways to participate in EMT in epithelial cells. Different subtypes of FGF and VEGF have different pro- or antifibrotic effects.

Automatic matches of the figure's words to Homo sapiens gene names (unchecked): EGFR, SMAD7, SMAD2, SMAD3, SMAD4, MAP3K19, SRC, CXCR4, CXCL12
Automatic matches of the figure's words to Mus musculus gene names (unchecked): Egfr, Smad7, Smad2, Smad3, Smad4, Map3k19, Src, Fyn, Cxcr4, Cxcl12
